Reaction: azithromycin (MNXM1107896) [side 1] + H(+) (MNXM1) [side 2] + ADP (MNXM40333) [side 2] + phosphate (MNXM9) [side 2] = azithromycin (MNXM1107896) [side 2] + ATP (MNXM3) [side 2] + H2O (WATER) [side 2]
Mass and charge balanced. Transport between compartments.
Compounds:
- azithromycin (MNXM1107896; chebi:2955), C38H72N2O12, charge 0, SMILES CC[C@H]1OC(=O)[C@H](C)[C@@H](O[C@H]2C[C@@](C)(OC)[C@@H](O)[C@H](C)O2)[C@H](C)[C@@H](O[C@@H]2O[C@H](C)C[C@H](N(C)C)[C@H]2O)[C@](C)(O)C[C@@H](C)CN(C)[C@H](C)[C@@H](O)[C@]1(C)O
- H(+) (MNXM1; mnx:PROTON), H, charge 1, SMILES [H+]
- ADP (MNXM40333; chebi:456216), C10H12N5O10P2, charge -3, SMILES NC1=NC=NC2=C1N=CN2[C@@H]1O[C@H](COP(=O)([O-])OP(=O)([O-])[O-])[C@@H](O)[C@H]1O
- phosphate (MNXM9; chebi:43474), HO4P, charge -2, SMILES [H]OP(=O)([O-])[O-]
- ATP (MNXM3; chebi:30616), C10H12N5O13P3, charge -4, SMILES NC1=NC=NC2=C1N=CN2[C@@H]1O[C@H](COP(=O)([O-])OP(=O)([O-])OP(=O)([O-])[O-])[C@@H](O)[C@H]1O
- H2O (WATER; mnx:WATER), H2O, charge 0, SMILES [H]O[H]

The same reaction in each source database:
- ModelSEED: H2O [inside] + ATP [inside] + Azithromycin [inside] = ADP [inside] + Phosphate [inside] + H+ [inside] + Azithromycin [outside]

Names: xenobiotic-transporting ATPase; 3.6.3.44-RXN.ce.metaexp.CPD-13808_CPD-13808; ATP phosphohydrolase (steroid-exporting); ATP phosphohydrolase (xenobiotic-exporting); MDR protein; P-glycoprotein; PDR protein; multidrug-resistance protein; pleiotropic-drug-resistance protein; steroid-transporting ATPase
EC numbers: 3.6.3.44 (Transferred entry: 7.6.2.2)
Source identifiers: ModelSEED rxn18759
MetaNetX MNXR175062
